Enzyme: Watasenia-luciferin 2-monooxygenase
EC 1.13.12.8
Class: Oxidoreductases > Acting on single donors with incorporation of molecular oxygen (oxygenases) > With incorporation of one atom of oxygen (internal monooxygenases or internal mixed-function oxidases)
Systematic name: Watasenia-luciferin:oxygen 2-oxidoreductase (decarboxylating)
Also called: Watasenia-type luciferase

Reaction
- Watasenia luciferin + O2 = oxidized Watasenia luciferin + CO2 + hnu

Reactions in KEGG
- Watasenia luciferin + Oxygen <=> Oxidized Watasenia luciferin + hn + CO2 (R04078)

Substrates
- Watasenia luciferin; O2

Products
- oxidized Watasenia luciferin; CO2; hnu

Comment
- The enzyme from the luminous squid Watasenia may be assayed by measurement of light emission.

History
- EC 1.13.12.8 created 1982

References
- Inoue et al. Squid bioluminescence. III. Isolation and structure of Watasenia luciferin. Tetrahedron Lett 2971-2974 (1976)
